Reaction: D-Glucose + Methyl-1,4-benzoquinone <-> 2-Dehydro-D-glucose + Methylhydroquinone (SABIO-RK)

Trametes ochracea: pyranose oxidase (EC 1.1.3.10), p2o (Q7ZA32). Source: Purification and characterization of pyranose oxidase from the white rot fungus Trametes multicolor (PMID 11472941).
  - Methyl-1,4-benzoquinone + D-Glucose => Methylhydroquinone + 2-Dehydro-D-glucose; tissue mycelium; rate law Michaelis-Menten; recombinant; pH 6.5, 30 °C; concentration(D-Glucose) 0.1 M, kcat 180 s^-1, Vmax 0.0006667 mol s^-1 g^-1, kcat/Km(Methyl-1,4-benzoquinone) 4.4e+05 M^-1 s^-1, Km(Methyl-1,4-benzoquinone) 0.0004 M
  - D-Glucose + Methyl-1,4-benzoquinone => 2-Dehydro-D-glucose + Methylhydroquinone; tissue mycelium; rate law Michaelis-Menten; recombinant; pH 4.5, 30 °C; kcat 230 s^-1, Vmax 0.0008667 mol s^-1 g^-1, kcat/Km(Methyl-1,4-benzoquinone) 6.7e+05 M^-1 s^-1, concentration(D-Glucose) 0.1 M, Km(Methyl-1,4-benzoquinone) 0.00035 M